Reaction: Premithramycin A3 [side 1] + H(+) [side 2] + ADP [side 2] + phosphate [side 2] = Premithramycin A3 [side 2] + ATP [side 2] + H2O [side 2]
Mass and charge balanced. Transport between compartments.

The same reaction in each source database:
- ModelSEED: H2O [inside] + ATP [inside] + Premithramycin A3 [inside] = ADP [inside] + Phosphate [inside] + H+ [inside] + Premithramycin A3 [outside]

Names: xenobiotic-transporting ATPase; 3.6.3.44-RXN.ce.metaexp.CPD-14349_CPD-14349; ATP phosphohydrolase (steroid-exporting); ATP phosphohydrolase (xenobiotic-exporting); MDR protein; P-glycoprotein; PDR protein; multidrug-resistance protein; pleiotropic-drug-resistance protein; steroid-transporting ATPase
EC numbers: 3.6.3.44 (Transferred entry: 7.6.2.2)
Source identifiers: ModelSEED rxn18838
MetaNetX MNXR175140
